Pathway figure: Proposed mechanisms underlying the cellular responses to t-BHP after pre-treatment with Rb1 via Nrf2/HO-1 signaling pathway
Paper: Ginsenoside Rb1 Protects Rat Neural Progenitor Cells against Oxidative Injury. Na Ni, et al. Molecules. 2014 Mar;19(3):3012-3024. PMC6271345, Figure 6
Candidate Homo sapiens genes, from OCR of the figure and alias matching: MAF, SOD2, CAT, NQO1, KEAP1, CUL3, RB1
